Organism: Methanothermobacter thermautotrophicus (strain ATCC 29096 / DSM 1053 / JCM 10044 / NBRC 100330 / Delta H) (Methanobacterium thermoautotrophicum)

Sub-pathway: L-threonine from L-aspartate
Step 2 of 5: Aspartate-semialdehyde dehydrogenase, gene asd (MTH_799), UniProt O26890, EC 1.2.1.11
  L-aspartate 4-semialdehyde + phosphate + NADP(+) = 4-phospho-L-aspartate + NADPH + H(+) [RHEA:24284]
  Function: Catalyzes the NADPH-dependent formation of L-aspartate-semialdehyde (L-ASA) by the reductive dephosphorylation of L-aspartyl-4-phosphate.
  Evidence for the pathway: by sequence model

Pathway: L-threonine biosynthesis (amino-acid biosynthesis) in Methanothermobacter thermautotrophicus (strain ATCC 29096 / DSM 1053 / JCM 10044 / NBRC 100330 / Delta H) (Methanobacterium thermoautotrophicum).
